Nitrogen-Containing Glucoside Biosynthesis (MetaCyc pathway class)

ModelSEED biochemistry holds 222 reactions in this class.

Broader classes: Nitrogen-Containing Secondary Compound Biosynthesis; Secondary Metabolite Biosynthesis

Narrower classes: Cyanogenic Glucoside Biosynthesis; Glucosinolate Biosynthesis

Pathways whose reactions all fall in this class (18):
- 3,4-dihydroxymandelonitrile β-D-glucose biosynthesis (1 reactions)
- aliphatic glucosinolate biosynthesis, side chain elongation cycle (30 reactions)
- dhurrin biosynthesis (14 reactions)
- glucosinolate biosynthesis from dihomomethionine (21 reactions)
- glucosinolate biosynthesis from hexahomomethionine (14 reactions)
- glucosinolate biosynthesis from homomethionine (19 reactions)
- glucosinolate biosynthesis from pentahomomethionine (14 reactions)
- glucosinolate biosynthesis from phenylalanine (15 reactions)
- glucosinolate biosynthesis from tetrahomomethionine (14 reactions)
- glucosinolate biosynthesis from trihomomethionine (16 reactions)
- glucosinolate biosynthesis from tryptophan (21 reactions)
- glucosinolate biosynthesis from tyrosine (13 reactions)
- linamarin biosynthesis (12 reactions)
- lotaustralin biosynthesis (13 reactions)
- N-glucosylnicotinate metabolism (2 reactions)
- prunasin and amygdalin biosynthesis (10 reactions)
- superpathway of linamarin and lotaustralin biosynthesis (25 reactions)
- taxiphyllin biosynthesis (13 reactions)